EC 3.8.1.10: 2-haloacid dehalogenase (configuration-inverting) (BRENDA)
Reaction: (R)-2-haloacid + H2O = (S)-2-hydroxyacid + halide
Class: Hydrolases > Acting on halide bonds > In carbon-halide compounds
Synonyms: 2-HAD, 2-haloalkanoic acid dehalogenase, 2-haloalkanoid acid halidohydrolase, DL DEX 113, DL-2-haloacid dehalogenase, DL-2-haloacid dehalogenase (inversion of configuration), DL-2-haloacid halidohydrolase (inversion of configuration), DL-DEX, DL-DEX 113, DL-DEX Mb, DL-DEXi, L-2-haloacid dehalogenase, L-DEX YL, ps-2-HAD
BRENDA pathways: non-pathway related
KEGG pathways: Chloroalkane and chloroalkene degradation; Chlorocyclohexane and chlorobenzene degradation; Microbial metabolism in diverse environments
MetaCyc pathways: 1,2-dichloroethane degradation; 2-chloroacrylate degradation I; butachlor degradation

Protein in Pseudomonas sp.: studied in [Motosugi 1982a, Motosugi 1982b, Motosugi 1984, Stringfellow 1997, Liu 1994, Nardi-Dei 1999, Soda 1996, Kurihara 2000, Ohkouchi 2000, Hasan 1994, Nakamura 2009, Kurihara 2011]; O06652 [Nardi-Dei 1997, Kurihara 2008]
Natural substrates and products in Pseudomonas sp.: (R)-2-haloacid + H2O -> (S)-2-hydroxyacid + halide [Motosugi 1982b, Liu 1994, Nardi-Dei 1999, Kurihara 2000, Nardi-Dei 1997]; (S)-2-haloacid + H2O -> (R)-2-hydroxyacid + halide [Motosugi 1982b, Liu 1994, Nardi-Dei 1999, Kurihara 2000, Nardi-Dei 1997]; L-2-chloropropionate + H2O -> D-lactate + HCl [Nakamura 2009]; (R)-2-chloropropionic acid + H2O -> (S)-2-hydroxypropionic acid + chloride [Kurihara 2011]; (S)-2-chloropropionic acid + H2O -> (R)-2-hydroxypropionic acid + chloride [Kurihara 2011]
Substrates and products in Pseudomonas sp.: (R)-2-haloacid + H2O -> (S)-2-hydroxyacid + halide [Motosugi 1982a, Soda 1996, Kurihara 2008, Nakamura 2009]; (S)-2-haloacid + H2O -> (R)-2-hydroxyacid + halide [Motosugi 1982a, Soda 1996, Kurihara 2008, Nakamura 2009]; D-2-monochloropropionate + H2O -> L-lactate + HCl [Motosugi 1982a, Motosugi 1982b, Motosugi 1984, Stringfellow 1997, Liu 1994, Nardi-Dei 1999, Soda 1996, Hasan 1994]; DL-2-chloropropionate + H2O -> DL-lactate + HCl [Motosugi 1982b, Motosugi 1984, Soda 1996, Hasan 1994]; monobromoacetate + H2O -> glycolate + HBr [Motosugi 1982b, Liu 1994]; monochloroacetate + H2O -> glycolate + HCl [Motosugi 1982b, Liu 1994, Soda 1996, Nardi-Dei 1997, Hasan 1994]; monoiodoacetate + H2O -> glycolate + HI [Motosugi 1982b, Liu 1994]; not: chloroacetamide, chloroacetaldehyde, 3-chloropropionate, best substrate: 2-halopropionate, followed by monohaloacetate, 2-halobutyrate, and 2-halovalerate in that order [Motosugi 1982b]; trichloroacetate + H2O -> ? [Motosugi 1982b, Soda 1996]; L-2-monochloropropionate + H2O -> D-lactate + HCl [Stringfellow 1997, Liu 1994, Nardi-Dei 1999, Hasan 1994]; D-2-chloropropionate + H2O -> L-lactate + HCl [Nardi-Dei 1997]; L-2-chloropropionate + H2O -> D-lactate + HCl [Nardi-Dei 1997, Kurihara 2008]; (R)-2-haloacid + H2O -> (S)-2-hydroxyacid + halide (enzyme of 2-chloroacrylate grown cells) [Hasan 1994]; (S)-2-haloacid + H2O -> (R)-2-hydroxyacid + halide (enzyme of 2-chloroacrylate grown cells) [Hasan 1994]; 2,2-dichloropropionate + H2O -> ? [Hasan 1994]; 2,3-dichloropropionate + H2O -> ? [Hasan 1994]; 2-chloro-3-hydroxypropionate + H2O -> glycerate + HCl [Hasan 1994]; 2-chloro-n-butyrate + H2O -> 2-hydroxybutyrate + HCl [Hasan 1994]; dichloroacetate + H2O -> ? [Hasan 1994]; D-2-chloropropionate + H2O -> L-lactate + HCl (a step preceding the dehalogenation is partly rate-limiting when D-2-chloropropionate is used as the substrate) [Kurihara 2008]; the enzyme has a single common active site for both reactions on L- and D-enantiomers, the reaction mechanismm does not proceed via an ester intermediate and not via a nucleophilic aspartate attacking the C-atom of the substrate to displace the halo-atom on contrast to the (S)-2-haloacid dehalogenase, EC 3.8.1.2. In the (S,R)-2-haloacid dehalogenase, a water molecule directly atacks the substrate for halide displacement, structure-function relationship, overview [Kurihara 2011]
Inhibitors (-) in Pseudomonas sp.: Hg2+ [Motosugi 1982a]; not: thiol reagents [Motosugi 1982a, Motosugi 1982b]; Pb2+ [Motosugi 1982a]; thiol reagents (not) [Motosugi 1982a, Motosugi 1982b]; Zn2+ [Motosugi 1982a]; Hg2+ (HgCl2) [Motosugi 1982b]; HgCl2 [Motosugi 1982b]; Mn2+ (MnSO4) [Motosugi 1982b]; Zn2+ (ZnSO4) [Motosugi 1982b, Hasan 1994]; ZnSO4 [Motosugi 1982b]; Hg2+ (HgSO4) [Liu 1994]; not: 1-ethyl-3-(3-dimethylaminopropyl)carbodiimide, Woodward reagent K [Soda 1996]; 1-ethyl-3-(3-dimethylaminopropyl)carbodiimide (complete inactivation) [Nardi-Dei 1997]; D-2-chloropropionate (inhibits dehalogenation of L-2-chloropropionate) [Nardi-Dei 1997]; diethyldicarbonate (significant inactivation) [Nardi-Dei 1997]; L-2-chloropropionate (inhibits dehalogenation of D-2-chloropropionate) [Nardi-Dei 1997]; N-bromosuccinimide (significant inactivation) [Nardi-Dei 1997]; not: hydroxylamine [Ohkouchi 2000]; N-ethylmaleimide [Hasan 1994]; p-chloromercuribenzoate [Hasan 1994]
Ki in Pseudomonas sp.: 0.28 mM for HgCl2 (pH 9.5, 30°C) [Motosugi 1982b]; 0.51 mM for ZnSO4 (pH 9.5, 30°C) [Motosugi 1982b]; 5.2 mM for D-2-chloropropionate (pH 9.5, 30°C) [Nardi-Dei 1997]; 6.5 mM for L-2-chloropropionate (pH 9.5, 30°C) [Nardi-Dei 1997]
KM in Pseudomonas sp.: 1 mM for L-2-chloropropionate (pH 9.5, 30°C) [Motosugi 1982a]; 4.5 mM for D-2-chloropropionate (pH 9.5, 30°C) [Motosugi 1982a]; 1.1 mM for L-2-chloropropionate [Motosugi 1982b, Soda 1996]; 3.2 mM for DL-2-chloropropionate [Motosugi 1982b, Soda 1996]; 4.8 mM for D-2-chloropropionate [Motosugi 1982b, Soda 1996]; 5 mM for Monochloroacetate (pH 9.5, 30°C) [Motosugi 1982b]; 1.1 mM for L-2-chloropropionate (pH 9.5, 30°C) [Motosugi 1984]; 3.2 mM for DL-2-chloropropionate (pH 9.5, 30°C) [Motosugi 1984]; 4.8 mM for D-2-chloropropionate (pH 9.5, 30°C) [Motosugi 1984]; 5 mM for Monochloroacetate [Soda 1996]; 0.9 mM for L-2-chloropropionate (pH 9.5, 30°C) [Nardi-Dei 1997]; 4.2 mM for D-2-chloropropionate (pH 9.5, 30°C) [Nardi-Dei 1997]; 4.8 mM for Monochloroacetate (pH 9.5, 30°C) [Nardi-Dei 1997]
Specific activity in Pseudomonas sp.: 30 µmol/min/mg [Liu 1994]; 1.01 µmol/min/mg (D-2-chloropropinate, comparison with mutant enzyme) [Nardi-Dei 1999]; 1.07 µmol/min/mg (L-2-chloropropinate, comparison with mutant enzyme) [Nardi-Dei 1999]
Source tissue in Pseudomonas sp.: culture condition:2-chloroacrylate-grown cell [Hasan 1994]
Variants in Pseudomonas sp.: each of the 26 residues with charged and polar side chains, which are conserved between enzyme and D-2-haloacid dehalogenase, is mutated, Thr65, Glu69 and Asp194 are found to be essential [Nardi-Dei 1997]; D181A (the activity of mutant is similar to wild-type enzyme) [Ohkouchi 2000]; D181E (the activity of mutant is similar to wild-type enzyme) [Ohkouchi 2000]; D181R (the activity of mutant is similar to wild-type enzyme) [Ohkouchi 2000]; D180A (the mutation destabilizes the rotation of the nucleophile D10, fixes catalytic water around D10, and prevents K151 from approaching D10) [Nakamura 2009]; K151A (the mutant is almost inactive, the mutation destabilizes substrate orientation and affects the balance of the charge around the active site) [Nakamura 2009]; K151R (the mutant is almost inactive) [Nakamura 2009]; S118A (the mutant retains 30% of the activity of the wild type enzyme) [Nakamura 2009]
Subunits in Pseudomonas sp.: dimer (2 * 28000, SDS-PAGE) [Motosugi 1982a]; dimer (2 * 35000, SDS-PAGE) [Motosugi 1982b]; monomer (1 * 36000 SDS-PAGE) [Liu 1994]; dimer [Soda 1996, Kurihara 2000]; dimer (2 * 34242, calculated from amino acid sequence) [Nardi-Dei 1997]; structure comparisons, overview [Kurihara 2011]
Molecular weight in Pseudomonas sp.: 28000 Da (2 * 28000, SDS-PAGE) [Motosugi 1982a]; 35000 Da (2 * 35000, SDS-PAGE) [Motosugi 1982b]; 68000 Da (sedimentation equilibrium) [Motosugi 1982b]; 36000 Da (gel filtration) [Liu 1994]; 68000 Da [Soda 1996, Nardi-Dei 1997]; 34242 Da (2 * 34242, calculated from amino acid sequence) [Nardi-Dei 1997]
pH optimum in Pseudomonas sp.: 9.5 [Motosugi 1982a, Motosugi 1982b, Soda 1996]; 10.5 [Liu 1994]; 10 [Hasan 1994]
Temperature optimum in Pseudomonas sp.: 45 °C [Liu 1994]
pI in Pseudomonas sp.: 4.9 (isoelectric focusing) [Motosugi 1984]
pH stability in Pseudomonas sp.: 7-10 [Motosugi 1982b]
Thermal stability in Pseudomonas sp.: 60 °C (30 min 80% loss of activity) [Liu 1994]; 50 °C (15 min 50% loss of activity for D-2-chloropropionic acid and 40% loss of activity for L-2-chloropropionic acid) [Hasan 1994]
Storage in Pseudomonas sp.: -20°C, 25 mM potassium phosphate buffer containing 50% glycerol, pH 7.5, 1 year [Motosugi 1982b]
Cloning in Pseudomonas sp.: expression in Escherichia coli, no significant sequence similarity between enzyme and L-2-haloacid dehalogenase is found, however, enzyme has significant sequence similarity with D-2-haloacid dehalogenase fom Pseudomonas putide AJ1 [Nardi-Dei 1997]; expression in Escherichia coli [Hasan 1994]
Purification in Pseudomonas sp.: recombinant enzyme [Nardi-Dei 1997]
Names used in Pseudomonas sp.: DL-2-haloacid dehalogenase [Kurihara 2008, Kurihara 2011]; DL-DEX 113 [Kurihara 2008, Kurihara 2011]; L-2-haloacid dehalogenase [Nakamura 2009]; L-DEX YL [Nakamura 2009]

Protein in Pseudomonas syringae: PSPTO_0221 (Q88B12) (pv. tomato DC3000) [Hou 2013]
Natural substrates and products in Pseudomonas syringae: (R)-2-haloacid + H2O -> (S)-2-hydroxyacid + halide [Hou 2013]; (S)-2-haloacid + H2O -> (R)-2-hydroxyacid + halide [Hou 2013]; 2-haloacid dehalogenases catalyse the hydrolytic dehalogenation of 2-haloalkanoic acids, cleaving the carbon-halide bond at the Calpha-atom position and releasing a halogen atom [Hou 2013]
Substrates and products in Pseudomonas syringae: enzyme ps-2-HAD reveals its capacity to catalyse the dehalogenation of both L- and D-substrates [Hou 2013]
Inhibitors (-) in Pseudomonas syringae: Mg2+ (the enzyme activity is suppressed by Mg2+) [Hou 2013]
Function in Pseudomonas syringae: evolution (Based on their substrate specificities and the configurations of their products, 2-HADs are classified into three types. DL-2-HADs catalyse the dehalogenation of both D- and L-2-haloalkanoic acids, inverting the stereochemistry at the Calpha-atom position and producing the corresponding L- and D-products, respectively. D- and L-2-HADs act specifically on only one enantiomer and cause inversion of Calpha-atom stereochemistry in the hydroxyalkanoic acid product. Enzymatic activity analysis of Pseudomonas syringae 2-HAD reveals its capacity to catalyse the dehalogenation of both L- and D-substrates, but the structure of ps-2-HAD is completely different from that of DehI, which is the only DL-2-HAD enzyme that is structurally characterized, bps-2-HAD shows similar overall folding to L-HADs. Thus ps-2-HAD has a distinct active site and a unique catalytic behaviour compared with other HADs) [Hou 2013]; either the magnesium-binding cavity at least partially overlaps with the active site of ps-2-HAD or the coordinated residues or water molecules are involved directly in the catalytic reaction [Hou 2013]
Variants in Pseudomonas syringae: D10A (site-directed mutagenesis, the D10A mutant shows over 50% reduced enzyme activity compared to the wild-type enzyme) [Hou 2013]; D11A (site-directed mutagenesis, the D11A mutant shows highly reduced enzyme activity compared to the wild-type enzyme) [Hou 2013]; D180A (site-directed mutagenesis, the D180A mutant shows over 50% reduced enzyme activity compared to the wild-type enzyme) [Hou 2013]; D184A (site-directed mutagenesis, the mutant cannot be expressed recombinantly) [Hou 2013]; D185A (site-directed mutagenesis, the mutant cannot be expressed recombinantly) [Hou 2013]; D8A (site-directed mutagenesis, the D8A mutant retains about half the enzyme activity of the wild-type) [Hou 2013]; K155A (site-directed mutagenesis, the mutant cannot be expressed recombinantly) [Hou 2013]; T127A (site-directed mutagenesis, the mutant cannot be expressed recombinantly) [Hou 2013]
pH optimum in Pseudomonas syringae: 8.2 (assay at) [Hou 2013]
Temperature optimum in Pseudomonas syringae: 22 °C (assay at room temperature) [Hou 2013]
Crystal structure in Pseudomonas syringae: purified enzyme, sitting drop vapour diffusion method, mixing of equal volumes of 9 mg/ml protein in 50 mM Tris, pH 8.0, and 25 mM NaCl, and of reservoir solution consisting of 0.2 M MgCl2 hexahydrate, 20-26% PEG 4000, 0.1 M Tris, pH 8.5, and equilibration against 0.1 ml of reservoir solution, 4°C, overnight, soaking of crystals in KI, X-ray diffraction structure determination and analysis at 1.98-2.0 A resolution, single-wavelength anomalous dispersion method, modeling [Hou 2013]
Cloning in Pseudomonas syringae: recombinant expression of wild-type and mutant enzymes [Hou 2013]
Application in Pseudomonas syringae: synthesis (the enzyme is of interest for their potential use in bioremediation and in the synthesis of industrial chemicals) [Hou 2013]
Names used in Pseudomonas syringae: 2-HAD [Hou 2013]; ps-2-HAD [Hou 2013]

Protein in Pseudomonas sp. 113: studied in [Motosugi 1982a, Motosugi 1982b, Motosugi 1984, Nardi-Dei 1999, Soda 1996, Kurihara 2000, Ohkouchi 2000, Kurihara 2011]; O06652 [Nardi-Dei 1997, Kurihara 2008]
Natural substrates and products in Pseudomonas sp. 113: (S)-2-haloacid + H2O -> (R)-2-hydroxyacid + halide [Motosugi 1982b, Nardi-Dei 1999, Kurihara 2000, Nardi-Dei 1997]; (R)-2-haloacid + H2O -> (S)-2-hydroxyacid + halide [Nardi-Dei 1999, Kurihara 2000, Nardi-Dei 1997]; (R)-2-chloropropionic acid + H2O -> (S)-2-hydroxypropionic acid + chloride [Kurihara 2011]; (S)-2-chloropropionic acid + H2O -> (R)-2-hydroxypropionic acid + chloride [Kurihara 2011]
Substrates and products in Pseudomonas sp. 113: (R)-2-haloacid + H2O -> (S)-2-hydroxyacid + halide [Motosugi 1982a, Soda 1996, Kurihara 2008]; (S)-2-haloacid + H2O -> (R)-2-hydroxyacid + halide [Motosugi 1982a, Soda 1996, Kurihara 2008]; D-2-monochloropropionate + H2O -> L-lactate + HCl [Motosugi 1982a, Motosugi 1984, Nardi-Dei 1999]; monobromoacetate + H2O -> glycolate + HBr [Motosugi 1982b]; monochloroacetate + H2O -> glycolate + HCl [Motosugi 1982b, Soda 1996, Nardi-Dei 1997]; monoiodoacetate + H2O -> glycolate + HI [Motosugi 1982b]; not: chloroacetamide, chloroacetaldehyde, 3-chloropropionate, best substrate: 2-halopropionate, followed by monohaloacetate, 2-halobutyrate, and 2-halovalerate in that order [Motosugi 1982b]; DL-2-chloropropionate + H2O -> DL-lactate + HCl [Motosugi 1984, Soda 1996]; L-2-monochloropropionate + H2O -> D-lactate + HCl [Nardi-Dei 1999]; trichloroacetate + H2O -> ? [Soda 1996]; D-2-chloropropionate + H2O -> L-lactate + HCl [Nardi-Dei 1997]; L-2-chloropropionate + H2O -> D-lactate + HCl [Nardi-Dei 1997, Kurihara 2008]; D-2-chloropropionate + H2O -> L-lactate + HCl (a step preceding the dehalogenation is partly rate-limiting when D-2-chloropropionate is used as the substrate) [Kurihara 2008]; the enzyme has a single common active site for both reactions on L- and D-enantiomers, the reaction mechanismm does not proceed via an ester intermediate and not via a nucleophilic aspartate attacking the C-atom of the substrate to displace the halo-atom on contrast to the (S)-2-haloacid dehalogenase, EC 3.8.1.2. In the (S,R)-2-haloacid dehalogenase, a water molecule directly atacks the substrate for halide displacement, structure-function relationship, overview [Kurihara 2011]

Protein in Methylobacterium sp.: dl-dex (A6BM74) [Siwek 2013]
Reaction and mechanism in Methylobacterium sp.: (R)-2-haloacid + H2O = (S)-2-hydroxyacid + halide (group I enzymes, including DL-2-haloacid dehalogenase and D-2-haloacid dehalogenase, catalyze the reaction without forming an ester intermediate. Instead, a solvent water molecule directly attacks the alpha-carbon atom of the substrate to release the halide ion. DL-2-haloacid dehalogenase acts on both enantiomers of the substrate) [Siwek 2013]; (S)-2-haloacid + H2O = (R)-2-hydroxyacid + halide (group I enzymes, including DL-2-haloacid dehalogenase and D-2-haloacid dehalogenase, catalyze the reaction without forming an ester intermediate. Instead, a solvent water molecule directly attacks the alpha-carbon atom of the substrate to release the halide ion. DL-2-haloacid dehalogenase acts on both enantiomers of the substrate) [Siwek 2013]
Natural substrates and products in Methylobacterium sp.: DL-2-haloacid dehalogenase, DL-DEX, converts both enantiomers of the substrate [Siwek 2013]
Substrates and products in Methylobacterium sp.: (R)-2-chloropropionate + H2O -> (S)-2-hydroxypropionate + chloride [Siwek 2013]; (S)-2-chloropropionate + H2O -> (R)-2-hydroxypropionate + chloride [Siwek 2013]; 2-bromo-2-methylpropionate + H2O -> 2-hydroxy-2-methylpropionate + bromide (slow substrate for the wild-type enzyme, but inhibitory for enzyme mutant D194N) [Siwek 2013]
Inhibitors (-) in Methylobacterium sp.: 2-bromo-2-methylpropionate (an inhibitor of the D194N mutant enzyme and slow substrate of the wild-type enzyme) [Siwek 2013]
Function in Methylobacterium sp.: evolution (the reaction proceeds in two steps, in the first step, a catalytic aspartate residue nucleophilically attacks the alpha-carbon atom of the substrate to release the halide ion, resulting in the formation of an ester intermediate in which the aspartate residue is covalently bound to the alpha-carbon atom of the substrate. In the second step, the ester intermediate is hydrolyzed by a solvent water molecule. This mechanism is not restricted to this group of enzymes, e.g., fluoroacetate dehalogenase catalyzes the reaction in the same manner, although this enzyme is not evolutionarily related to the group II enzymes. Group I enzymes, including DL-2-haloacid dehalogenase and D-2-haloacid dehalogenase, catalyze the reaction without forming an ester intermediate. Instead, a solvent water molecule directly attacks the alpha-carbon atom of the substrate to release the halide ion. DL-2-haloacid dehalogenase is an extraordinary enzyme that acts on both enantiomers of the substrate) [Siwek 2013]; modeling of binding pocket and the active site and QM/QM calculations, docking study using (R)- and (S)-2-chloropropionates, overview. The binding site cavity is shielded from the solvent region, and is composed of eight hydrophobic residues (Trp37, Ala39, Phe40, Gly41, Ala192, Phe273, Ile274, and Ile277), and five hydrophilic residues (Asn117, Tyr120, Ser193, Asp194, and Tyr270) [Siwek 2013]
Variants in Methylobacterium sp.: D194N (site-directed mutagenesis) [Siwek 2013]
Crystal structure in Methylobacterium sp.: purified recombinant native and selenomethionine-labeled wild-type enzyme and recombinant D194N enzyme mutant complexed with inhibitor 2-bromo-2-methylpropionate, 15 mg/mL protein in 10 mM Hepes-NaOH, pH 7.5, is mixed with 3 M sodium formate, 5% glycerol v/v, as the reservoir solution, X-ray diffraction structure determination and analysis at 1.7-2.7 A resolution [Siwek 2013]
Cloning in Methylobacterium sp.: recombinant expresssion of enzyme DL-DEX Mb in Escherichia coli [Siwek 2013]
Purification in Methylobacterium sp.: recombinant enzyme DL-DEX Mb from Escherichia coli [Siwek 2013]
Names used in Methylobacterium sp.: DL-2-haloacid dehalogenase [Siwek 2013]; DL-DEX [Siwek 2013]; DL-DEX Mb [Siwek 2013]

Protein in Stutzerimonas chloritidismutans: V4PWY9 [Peng 2017]
Substrates and products in Stutzerimonas chloritidismutans: 2-chlorobutyrate + H2O -> 2-hydroxybutyrate + chloride [Peng 2017]; bromoacetate + H2O -> glycolate + bromide [Peng 2017]; chloroacetate + H2O -> glycolate + chloride [Peng 2017]; D-2-bromopropionate + H2O -> L-lactate + bromide [Peng 2017]; D-2-chloropropionate + H2O -> L-lactate + chloride [Peng 2017]; L-2-bromopropionate + H2O -> D-lactate + bromide [Peng 2017]; L-2-chloropropionate + H2O -> D-lactate + chloride [Peng 2017]
Expression in Stutzerimonas chloritidismutans: up-regulated (dehalogenase activity of the cell-free extracts obtained from AW-1T cells grown in the presence of chlorate is up to 3.5fold higher than the cell-free extracts obtained from AW-1T cells grown in the presence of oxygen) [Peng 2017]; up-regulated (high constitutive expression of the L-DEX gene. The expression of the L-DEX gene is relatively stable, and the highest upregulation (about 22fold) is observed in the cultures amended with L-2-chloropropionate after 18 h, which then decreases) [Peng 2017]
pH optimum in Stutzerimonas chloritidismutans: 10.5 [Peng 2017]
pH range in Stutzerimonas chloritidismutans: 9.5-12 (pH 9.5: about 50% of maximal activity, pH 12.0: about 55% of maximal activity) [Peng 2017]
Names used in Stutzerimonas chloritidismutans: L-DEX [Peng 2017]

Protein in Stutzerimonas chloritidismutans AW-1T: V4PWY9 [Peng 2017]
Substrates and products in Stutzerimonas chloritidismutans AW-1T: 2-chlorobutyrate + H2O -> 2-hydroxybutyrate + chloride [Peng 2017]; bromoacetate + H2O -> glycolate + bromide [Peng 2017]; chloroacetate + H2O -> glycolate + chloride [Peng 2017]; D-2-bromopropionate + H2O -> L-lactate + bromide [Peng 2017]; D-2-chloropropionate + H2O -> L-lactate + chloride [Peng 2017]

Protein in Rhizobium sp.: studied in [Stringfellow 1997, Soda 1996]
Substrates and products in Rhizobium sp.: tribromoacetic acid + H2O -> carbon monoxide + carbon dioxide + HBr [Stringfellow 1997]; (R)-2-haloacid + H2O -> (S)-2-hydroxyacid + halide [Soda 1996]; (S)-2-haloacid + H2O -> (R)-2-hydroxyacid + halide [Soda 1996]
Cloning in Rhizobium sp.: expression in Escherichia coli [Stringfellow 1997]

Protein in Achromobacter xylosoxidans: dhlC (Q59168) [Nardi-Dei 1997]; ssp. denitrificants ABIV [Brokamp 1997]
Substrates and products in Achromobacter xylosoxidans: (R)-2-haloacid + H2O -> (S)-2-hydroxyacid + halide [Brokamp 1997]; (S)-2-haloacid + H2O -> (R)-2-hydroxyacid + halide [Brokamp 1997]
Cloning in Achromobacter xylosoxidans: gene located on pFL40 [Brokamp 1997]

Protein in Pseudomonas putida: studied in [Motosugi 1984, Weightman 1982, Soda 1996, Nardi-Dei 1997, Kurihara 2008]
Substrates and products in Pseudomonas putida: (R)-2-haloacid + H2O -> (S)-2-hydroxyacid + halide [Weightman 1982, Soda 1996, Nardi-Dei 1997, Kurihara 2008]; (S)-2-haloacid + H2O -> (R)-2-hydroxyacid + halide [Weightman 1982, Soda 1996, Nardi-Dei 1997, Kurihara 2008]
Names used in Pseudomonas putida: DL-2-haloacid dehalogenase [Kurihara 2008]

Protein in Methylobacterium sp. CPA1: dl-dex (A6BM74) [Kurihara 2008]
Substrates and products in Methylobacterium sp. CPA1: (R)-2-haloacid + H2O -> (S)-2-hydroxyacid + halide [Kurihara 2008]; (S)-2-haloacid + H2O -> (R)-2-hydroxyacid + halide [Kurihara 2008]
Names used in Methylobacterium sp. CPA1: DL-2-haloacid dehalogenase [Kurihara 2008]

Protein in Pseudomonas putida PP3: studied in [Weightman 1982, Soda 1996, Kurihara 2008]
Substrates and products in Pseudomonas putida PP3: (R)-2-haloacid + H2O -> (S)-2-hydroxyacid + halide [Weightman 1982, Soda 1996, Kurihara 2008]; (S)-2-haloacid + H2O -> (R)-2-hydroxyacid + halide [Weightman 1982, Soda 1996, Kurihara 2008]

Protein in Pseudomonas putida AJ1: studied in [Nardi-Dei 1997]
Substrates and products in Pseudomonas putida AJ1: (R)-2-haloacid + H2O -> (S)-2-hydroxyacid + halide [Nardi-Dei 1997]; (S)-2-haloacid + H2O -> (R)-2-hydroxyacid + halide [Nardi-Dei 1997]

Substrates and products in Pseudomonas putida AJ1/23: (R)-2-haloacid + H2O -> (S)-2-hydroxyacid + halide [Soda 1996]; (S)-2-haloacid + H2O -> (R)-2-hydroxyacid + halide [Soda 1996]

Protein in Burkholderia cepacia / Burkholderia cepacia KY: studied in [Ohkouchi 2000]

References:
[Motosugi 1982a] Motosugi, K; Esahi, N.; Soda, K. Bacterial assimilation of D- and L-2-chloropropionates and occurrence of a new dehalogenase (1982), Arch. Microbiol., 131, 179-183.
[Motosugi 1982b] Motosugi, K; Esahi, N.; Soda, K. Purification and properties of a new enzyme, DL-2-haloacid dehalogenase, from Pseudomonas sp. (1982), J. Bacteriol., 150, 522-527.
[Motosugi 1984] Motosugi, K; Esahi, N.; Soda, K. Enzymatic preparation of D- and L-lactic acid from racemic 2-chloropropionic acid (1984), Biotechnol. Bioeng., 26, 805-806.
[Stringfellow 1997] Stringfellow, J.M.; Cairns, S.S.; Cornish, A.; Cooper, R.A. Haloalkanoate dehalogease II (DehE) of a Rhizobium sp.—molecular analysis of the gene and formation of carbon monoxide from trihaloacetate by the enzyme (1997), Eur. J. Biochem., 250, 789-793.
[Liu 1994] Liu, J.Q.; Kurihara, T.; Hasan, A.K.M.Q.; Nardi-Dei, V.; Koshikawa, H.; Esaki, N.; Soda, K. Purification and characterization of thermostable and nonthermostable 2-haloacid dehalogenases with different stereospecificities from Pseudomonas sp. strain YL (1994), Appl. Environ. Microbiol., 60, 2389-2393.
[Nardi-Dei 1999] Nardi-Dei, V.; Kurihara, T.; Park, C.; Miyagi, M.; Tsunasawa, S.; Soda, K.; Esaki, N. DL-2-Haloacid dehalogenase from Pseudomonas sp. 113 is a new class of dehalogenase catalyzing hydrolytic dehalogenation not involving enzyme-substrate ester intermediate (1999), J. Biol. Chem., 274, 20977-20981.
[Weightman 1982] Weightman, A.J.; Weightman, A.L.; Slater, J.H. Stereospecificity of 2-monochloropropionate dehalogenation by the two dehalogenases of Pseudomonas P3: evidence for two different dehalogenation mechanisms (1982), J. Gen. Microbiol., 128, 1755-1762.
[Soda 1996] Soda, K.; Kurihara, T.; Liu, J.Q.; Nardi-Dei, V.; Park, C.; Miyagi, M.; Tsunasawa, S.; Esaki, N. Bacterial 2-haloacid dehalogenases: Structures and catalytic properties (1996), Pure Appl. Chem., 68, 2097-2103.
[Kurihara 2000] Kurihara, T.; Esaki, N.; Soda, K. Bacterial 2-haloacid dehalogenases: structures and reaction mechanisms (2000), J. Mol. Catal. B, 10, 57-65.
[Nardi-Dei 1997] Nardi-Dei, V.; Kurihara, T.; Park, C.; Esaki, N.; Soda, K. Bacterial DL-2-haloacid dehalogenase from Pseudomonas sp. strain 113: gene cloning and structural comparison with D- and L-2-haloacid dehalogenases (1997), J. Bacteriol., 179, 4232-4238.
[Ohkouchi 2000] Ohkouchi, Y.; Koshikawa, H.; Terashima, Y. Cloning and expression of DL-2-haloacid dehalogenase gene from Burkholderia cepacia (2000), Water Sci. Technol., 42, 261-268.
[Brokamp 1997] Brokamp, A.; Happe, B.; Schmidt, F.R.J. Cloning and nucleotide sequence of a D,L-haloalkanoic acid dehalogenase encoding gene from Alcaligenes xylosoxidans ssp. denitrificans ABIV (1997), Biodegradation, 7, 383-396.
[Hasan 1994] Hasan, A.K.M.Q.; Takada, H.; Koshikawa, H.; Liu, J.Q.; Kurihara, T.; Esaki, N.; Soda, K. Two kinds of 2-halo acid dehalogeases fromm Pseudomonas sp. YL induced by 2-chloroacrylates and 2-chloropropionate (1994), Biosci. Biotechnol. Biochem., 58, 1599-1602.
[Kurihara 2008] Kurihara, T.; Esaki, N. Bacterial hydrolytic dehalogenases and related enzymes: occurrences, reaction mechanisms, and applications (2008), Chem. Rec., 8, 67-74.
[Nakamura 2009] Nakamura, T.; Yamaguchi, A.; Kondo, H.; Watanabe, H.; Kurihara, T.; Esaki, N.; Hirono, S.; Tanaka, S. Roles of K151 and D180 in L-2-haloacid dehalogenase from Pseudomonas sp. YL: Analysis by molecular dynamics and ab initio fragment molecular orbital calculations (2009), J. Comput. Chem., 30, 2625-2634.
[Kurihara 2011] Kurihara, T. A mechanistic analysis of enzymatic degradation of organohalogen compounds (2011), Biosci. Biotechnol. Biochem., 75, 189-198.
[Hou 2013] Hou, Z.; Zhang, H.; Li, M.; Chang, W. Structure of 2-haloacid dehalogenase from Pseudomonas syringae pv. tomato DC3000 (2013), Acta Crystallogr. Sect. D, 69, 1108-1114.
[Siwek 2013] Siwek, A.; Omi, R.; Hirotsu, K.; Jitsumori, K.; Esaki, N.; Kurihara, T.; Paneth, P. Binding modes of DL-2-haloacid dehalogenase revealed by crystallography, modeling and isotope effects studies (2013), Arch. Biochem. Biophys., 540, 26-32.
[Peng 2017] Peng, P.; Zheng, Y.; Koehorst, J.J.; Schaap, P.J.; Stams, A.J.M.; Smidt, H.; Atashgahi, S. Concurrent haloalkanoate degradation and chlorate reduction by Pseudomonas chloritidismutans AW-1T (2017), Appl. Environ. Microbiol., 83, e00325-17 .